MNXR170298: all-trans-hexaprenyl-diphosphate diphosphate-lyase (beta-hexaprene-forming)

Reaction: diphosphate (MNXM11) + beta-hexaprene (MNXM745457) = all-trans-hexaprenyl diphosphate (MNXM726465)
Mass and charge balanced.
EC numbers: 4.2.3.188 (beta-geranylfarnesene synthase)

The same reaction in each source database:
- KEGG R11854 (all-trans-hexaprenyl-diphosphate diphosphate-lyase (beta-hexaprene-forming)): all-trans-Hexaprenyl diphosphate <=> beta-Hexaprene + Diphosphate
- MetaCyc RXN-18979: all-trans-hexaprenyl diphosphate => beta-hexaprene + diphosphate
- Rhea 54504: all-trans-hexaprenyl diphosphate = beta-hexaprene + diphosphate
- ModelSEED rxn47652: all-trans-Hexaprenyl diphosphate = PPi + H+ + beta-hexaprene
